SynGO synapse annotation of Gng7
GO-CAM causal activity model. Organism: Rattus norvegicus.
Rationale: Figure 4d,e,f: Immunoelectron microscopic detection of immunogold labeling of Gγ7 (GNG7) by antisera showed localization to synaptic vesicles in cerebellar parallel fiber, climbing fiber and hippocampal Schaffer collateral presynaptic terminals. Figure 5c: similar observations are made in GABAergic presynaptic terminals in rat cerebellum. Synapses between basket cell axonal terminals and Purkinje somata were analyzed.. Experimental description: M&M: "Deeply anesthesized rats were sacrificed by decapitation. The cerebellar cortex was immediately removed and cut into small cubes of about 8 mm3" antibody: "The following rabbit polyclonal antisera against G-protein subtypes were used: ... Gγ7 (AS 361; Leopoldt et al., 1997) ... All G-protein subtype-specific antisera were characterized for immunocytochemistry with respect to specificity and crossreactivity (Brunk et al., 1999; this paper)."
Gene products: Gng7

Annotated activities:
1. activity of Gng7 [electron microscopy, immunodetection assay: PMID 12837624]
   occurs in: synaptic vesicle membrane (part of Schaffer collateral - CA1 synapse) [PMID 12837624]
2. activity of Gng7 [electron microscopy, immunodetection assay: PMID 12837624]
   occurs in: synaptic vesicle membrane (part of parallel fiber to Purkinje cell synapse) [PMID 12837624]